MNXR117210: RXN-11884.c

Reaction: 4alpha-methylzymosterol = 4alpha-methyl-5alpha-cholesta-7,24-dien-3beta-ol
Mass and charge balanced.
Compounds:
- 4alpha-methylzymosterol (MNXM1104216; chebi:1949), C28H46O, charge 0, SMILES CC(C)=CCC[C@@H](C)[C@H]1CC[C@H]2C3=C(CC[C@]12C)[C@@]1(C)CC[C@H](O)[C@@H](C)[C@@H]1CC3
- 4alpha-methyl-5alpha-cholesta-7,24-dien-3beta-ol (MNXM8154; metacycM:CPD-12860), C28H46O, charge 0, SMILES CC(C)=CCC[C@@H](C)[C@H]1CC[C@H]2C3=CC[C@H]4[C@H](C)[C@@H](O)CC[C@]4(C)[C@H]3CC[C@]12C
EC numbers: 5.3.3.5 (cholestenol Delta-isomerase)

The same reaction in each source database:
- MetaCyc RXN-11884: 4alpha-methyl-5alpha-cholesta-7,24-dien-3beta-ol <=> 4alpha-methyl-zymosterol
- ModelSEED rxn22211 (RXN-11884.c): 4-methylzymosterol = 24-dehydrolophenol
- ModelSEED rxn38352 (RXN-11884.e): 4-methylzymosterol = 24-dehydrolophenol
- ModelSEED rxn38353 (RXN-11884.r): 4-methylzymosterol = 24-dehydrolophenol
